gibberellin biosynthesis V (MetaCyc pathway; reactions matched in BKMS-react)

1. gibberellin a5 + 2-oxoglutarate + O2 = gibberellin a3 + succinate + CO2
   enzyme:  (EC 1.14.11); gibberellin 3beta-dioxygenase (EC 1.14.11.15) [Arabidopsis thaliana GA3OX1, GA3OX2, GA3OX3, GA3OX4]
   note: natural substrates
   ids: MetaCyc RXN-14318; BRENDA BS288737
2. gibberellin A5 + 2-oxoglutarate + O2 = gibberellin A6 + succinate + CO2
   enzyme:  (EC 1.14.11); gibberellin 3beta-dioxygenase (EC 1.14.11.15) [Arabidopsis thaliana GA3OX1, GA3OX2, GA3OX3, GA3OX4]
   note: natural substrates
   ids: MetaCyc RXN-14327; BRENDA BS376847
3. gibberellin A20 + dioxygen + reduced two electron carrier = gibberellin A5 + H2O + oxidized electron carrier
   enzyme:  (EC 1.14.11)
   note: natural substrates, generic
   ids: MetaCyc RXN-14317
Gene names in square brackets are Swiss-Prot proteins with that EC number.